MNXR206331: reaction in the MetaNetX namespace

Reaction: 5-trans Prostaglandin D2 (MNXM1119322) = H(+) (MNXM1) + prostaglandin H2 (MNXM730289)
Mass and charge balanced.

The same reaction in each source database:
- VMH PGDI: prostaglandin H2(1-) => prostaglandin D2(1-)
- VMH PGDIr: prostaglandin H2(1-) => prostaglandin D2(1-)
